Pathway figure: Net cholesterol flow through the body
Paper: Regulation of Cholesterol Metabolism by Bioactive Components of Soy Proteins: Novel Translational Evidence. Giusy Rita Caponio, et al. Int J Mol Sci. 2021 Jan;22(1):227. PMC7794713, F2
Automatic matches of the figure's words to Homo sapiens gene names (unchecked): HMGCR, ACAT2, ABCA1, ABCC2, LDLR

Caption: Net cholesterol flow through the body. In the small intestinal lumen, micellar solubilization facilitates the diffusion of sterols through enterocyte. Mixed micelles (Bile acids (BA) and cholesterol) increase the uptake of cholesterol via the Niemann–Pick C1 like 1 (NPC1L1) protein, a sterol influx transporter. The transporter ABCG5/G8 (brush border membrane) promotes active efflux of cholesterol from the enterocyte back into the intestinal lumen for fecal excretion. The combined regulation of NPC1L1 and ABCG5/G8 modulates the amount of cholesterol reaching the lymph from the intestine. Cholesterol (either absorbed or newly synthesized molecules from acetate by 3-hydroxy-3-methylglutaryl-CoA reductase [HMGCoAR]) are esterified to fatty acids by acyl-CoA:cholesterol acyltransferase isoform 2 (ACAT2), to form cholesteryl esters. This pool of lipids contributes to the assembly of chylomicrons, which are enriched with the apolipoprotein B-48 (apoB-48) and require microsomal triglyceride transfer protein (MTTP). The core of chylomicrons secreted in lymph contains triglycerides and cholesteryl esters. The surface contains phospholipids, unesterified cholesterol, and apolipoproteins such as apoB-48, apoA-I, and apoA-IV [,]. The hepatic uptake of cholesterol involves the scavenger receptor class B type I (SR-BI) for high-density lipoprotein (HDL), the low-density lipoprotein (LDL) receptor (LDLR) for LDL, and the chylomicron remnant receptor (CMRR) for chylomicron remnants (CMR). Biosynthesis of hepatic cholesterol (CH) from acetate requires the rate-limiting enzyme 3-hydroxy-3-methylglutaryl-coenzyme A reductase (HMGCR). Most of the cholesterol undergoes the synthesis of BA involving two rate-limiting enzymes in the classical pathway (cholesterol 7a-hydroxylase, CYP7A1) and the alternative pathway (sterol 27-hydroxylase, CYP27A1). Some cholesterol is esterified by acyl-coenzyme A: cholesterol acyltransferase isoform 2 (ACAT2). This step provides lipid droplets serving for storage within the hepatocytes. Some of the cholesterol is arranged with the very-low-density lipoprotein (VLDL), secreted into blood. Cholesterol secretion across the canalicular membrane of hepatocytes into the bile canaliculus requires the specific ATP-binding cassette transporter ABCG5/G8. This process is paralleled by secretion of the two other lipids acting as cholesterol transporters in bile, i.e., BA via ABCB11, and phospholipids (PL) via ABCB4. In extrahepatic tissues VLDL delivers cholesterol across LDL and LDLR, while cholesterol is excreted via the transporter ABCA1 and formation of HDL. Abbreviations: CYP7A1, cholesterol 7-α; CYP27A1, sterol 27-hydroxylase; RER, rough endoplasmic reticulum. Adapted from D. Q-H. Wang et al. [,,].
